5-phospho-alpha-D-ribose 1-diphosphate biosynthesis in Achromobacter xylosoxidans (strain A8)

Class: Metabolic intermediate biosynthesis

Sub-pathway: 5-phospho-alpha-D-ribose 1-diphosphate from D-ribose 5-phosphate (route II)
Step 3 of 3: Ribose 1,5-bisphosphate phosphokinase PhnN, gene phnN (AXYL_05082), UniProt E3HQ85, EC 2.7.4.23
  alpha-D-ribose 1,5-bisphosphate + ATP = 5-phospho-alpha-D-ribose 1-diphosphate + ADP [RHEA:20109]
  Function: Catalyzes the phosphorylation of ribose 1,5-bisphosphate to 5-phospho-D-ribosyl alpha-1-diphosphate (PRPP).
  Evidence for the pathway: by sequence model
